Equation: Fe(III)-{di[N-(2,3-dihydroxybenzoyl)-L-seryl]-N-(C-5-[deoxy-beta-D-glucosyl]-2,3-dihydroxybenzoyl)-L-serine} + H2O + H(+) = Fe(III)-{N-(2,3-dihydroxybenzoyl)-L-seryl-N-(C-5-[deoxy-beta-D-glucosyl]-2,3-dihydroxybenzoyl)-L-serine} + N-(2,3-dihydroxybenzoyl)-L-serine
Left side:
- Fe(III)-{di[N-(2,3-dihydroxybenzoyl)-L-seryl]-N-(C-5-[deoxy-beta-D-glucosyl]-2,3-dihydroxybenzoyl)-L-serine} [Fe(III)-{di[N-(2,3-dihydroxybenzoyl)-L-seryl]-N-(C-5-[deoxy-β-D-glucosyl]-2,3-dihydroxybenzoyl)-L-serinate}(4−)]: CHEBI:143774; formula C36H32FeN3O21, charge -4; SMILES O=C1N[C@H](C(=O)[O-])COC(=O)[C@@H]2COC(=O)[C@H](CO)NC(=O)c3cccc4c3O[Fe-3]35(Oc6cc([C@@H]7O[C@H](CO)[C@@H](O)[C@H](O)[C@H]7O)cc1c6O3)(O4)Oc1cccc(c1O5)C(=O)N2
- H2O [water]: CHEBI:15377; formula H2O, charge 0; SMILES O
- H(+) [hydron]: CHEBI:15378; formula H, charge 1; SMILES [H+]
Right side:
- Fe(III)-{N-(2,3-dihydroxybenzoyl)-L-seryl-N-(C-5-[deoxy-beta-D-glucosyl]-2,3-dihydroxybenzoyl)-L-serine} [Fe(III)-{N-(2,3-dihydroxybenzoyl)-L-seryl-N-(C-5-[deoxy-β-D-glucosyl]-2,3-dihydroxybenzoyl)-L-serinate}(2−)]: CHEBI:143775; formula C26H25FeN2O16, charge -2; SMILES O=C1N[C@H](C(=O)[O-])COC(=O)[C@H](CO)NC(=O)c2cccc3c2O[Fe-]2(Oc4cc([C@@H]5O[C@H](CO)[C@@H](O)[C@H](O)[C@H]5O)cc1c4O2)O3
- N-(2,3-dihydroxybenzoyl)-L-serine [N-(2,3-dihydroxybenzoyl)-L-serinate]: CHEBI:58154; formula C10H10NO6, charge -1; SMILES O=C(N[C@@H](CO)C(=O)[O-])c1cccc(O)c1O
Reaction SMILES (left to right): O=C1N[C@H](C(=O)[O-])COC(=O)[C@@H]2COC(=O)[C@H](CO)NC(=O)C3=C4O[Fe-3]56(OC7=CC([C@@H]8O[C@H](CO)[C@@H](O)[C@H](O)[C@H]8O)=CC1=C7O5)(OC4=CC=C3)OC1=CC=CC(=C1O6)C(=O)N2.[H]O[H].[H+]>>O=C1N[C@H](C(=O)[O-])COC(=O)[C@H](CO)NC(=O)C2=C3/O[Fe-]4(OC5=C(O4)C1=CC([C@@H]1O[C@H](CO)[C@@H](O)[C@H](O)[C@H]1O)=C5)O/C3=C/C=C\2.O=C(N[C@@H](CO)C(=O)[O-])C1=CC=CC(O)=C1O
Status: approved, chemically balanced.

Enzymes curated in Swiss-Prot (1 proteins, 1 organisms):
- Escherichia coli O6:H1 (strain CFT073 / ATCC 700928 / UPEC): iroD (A0A0H2V660; experimental; PMID:16076215)

Literature: PMID:16076215

Enzyme classification: EC 3.1.1.109, iron(III) salmochelin esterase
Cross-references: MetaCyc RXN-20008
Rhea entry RHEA:60404.
